MNXR203221: polyprenol dehydrogenase [NAD(P)H]

Reaction: a di-trans,poly-cis-polyprenol (MNXM1560869) + NADP(+) (MNXM5) = a di-trans,poly-cis-polyprenal (MNXM1560893) + NADPH (MNXM738702)
Not balanced or not checked.
Compounds:
- a di-trans,poly-cis-polyprenol (MNXM1560869; rheaP:19496)
- NADP(+) (MNXM5; chebi:58349), C21H25N7O17P3, charge -3, SMILES NC(=O)C1=CC=C[N+]([C@@H]2O[C@H](COP(=O)([O-])OP(=O)([O-])OC[C@H]3O[C@@H](N4C=NC5=C4N=CN=C5N)[C@H](OP(=O)([O-])[O-])[C@@H]3O)[C@@H](O)[C@H]2O)=C1
- a di-trans,poly-cis-polyprenal (MNXM1560893; rheaP:19536)
- NADPH (MNXM738702; chebi:57783), C21H26N7O17P3, charge -4, SMILES NC(=O)C1=CN([C@@H]2O[C@H](COP(=O)([O-])OP(=O)([O-])OC[C@H]3O[C@@H](N4C=NC5=C4N=CN=C5N)[C@H](OP(=O)([O-])[O-])[C@@H]3O)[C@@H](O)[C@H]2O)C=CC1
EC numbers: 1.1.1.441 (polyprenol dehydrogenase [NAD(P)H])

The same reaction in each source database:
- Rhea 80723: a di-trans,poly-cis-polyprenol + NADP(+) = a di-trans,poly-cis-polyprenal + NADPH + H(+)
